bisphenol B
Mus musculus, Comparative Toxicogenomics Database, MeSH C492482

Bisphenol B results in increased expression of mRNA:
- Cyp26a1, Fmo2, Ihh, Srd5a1 (PMID 36881955)
- Igf1r (PMID 37164221)
- Lpl (PMID 31820560)

Bisphenol B results in decreased expression of mRNA:
- Ccl11, Ccl2, Fbn1, Fmo2, Fos (PMID 36881955)

Bisphenol B results in increased expression of protein:
- Bub1b, H2ax (PMID 33392205)
- Srd5a1 (PMID 36881955)

Bisphenol B affects the localization of protein modified form:
- Mapk1, Mapk3 (PMID 33392205)

Bisphenol B affects the expression of mRNA:
- Cyp26a1 (PMID 36881955)

Bisphenol B affects the activity of protein:
- Esr1 (PMID 23611293)

Bisphenol B affects the localization of protein:
- Esr1 (PMID 33392205)

Bisphenol B results in increased secretion of protein:
- Lep (PMID 31820560)

Interactions in context:
- [1-Methyl-3-isobutylxanthine co-treated with bisphenol B co-treated with INS1 protein] results in increased expression of FABP4 mRNA (PMID 39842701)
- [1-Methyl-3-isobutylxanthine co-treated with bisphenol B co-treated with INS1 protein] results in increased expression of LPL mRNA (PMID 39842701)
- [1-Methyl-3-isobutylxanthine co-treated with bisphenol B co-treated with INS1 protein] results in increased expression of PLIN1 mRNA (PMID 39842701)

Effects on cell and tissue processes:
- [bisphenol B affects meiotic cell cycle process] which results in increased activation of meiosis I spindle assembly checkpoint, in Oocytes, Cells, Cultured (PMID 33392205)
- bisphenol B results in increased activation of meiosis I spindle assembly checkpoint, in Oocytes, Cells, Cultured (PMID 33392205)
- [bisphenol B results in increased activation of meiosis I spindle assembly checkpoint] which results in increased expression of BUB1B protein, in Oocytes, Cells, Cultured (PMID 33392205)
- bisphenol B results in increased alpha-tubulin acetylation, in Oocytes, Cells, Cultured (PMID 33392205)
- bisphenol B affects baculum development, in Penis (PMID 37164221)
- bisphenol B results in increased DNA catabolic process, endonucleolytic, in Oocytes, Cells, Cultured (PMID 33392205)
- [bisphenol B results in increased DNA catabolic process, endonucleolytic] which results in increased expression of H2AX protein, in Oocytes, Cells, Cultured (PMID 33392205)
- [1-Methyl-3-isobutylxanthine co-treated with bisphenol B co-treated with INS1 protein] results in increased fat cell differentiation, in 3T3-L1 Cells (PMID 39842701)
- bisphenol B affects female meiotic chromosome movement towards spindle pole, in Oocytes, Cells, Cultured (PMID 33392205)
- [bisphenol B affects meiotic cell cycle process] which affects female meiotic chromosome movement towards spindle pole, in Oocytes, Cells, Cultured (PMID 33392205)
- bisphenol B results in increased histone H3-K27 trimethylation, in Oocytes, Cells, Cultured (PMID 33392205)
- bisphenol B results in increased histone H3-K9 trimethylation, in Oocytes, Cells, Cultured (PMID 33392205)
- bisphenol B affects lipid metabolic process, in 3T3-L1 Cells, Adipocytes (PMID 31820560)
- [bisphenol B affects lipid metabolic process] which results in increased abundance of Lipids, in 3T3-L1 Cells, Adipocytes (PMID 31820560)
- [bisphenol B affects meiotic cell cycle process] which results in increased meiosis I, in Oocytes, Cells, Cultured (PMID 33392205)
- bisphenol B affects meiotic cell cycle process, in Oocytes, Cells, Cultured (PMID 33392205)
- [bisphenol B affects meiotic cell cycle process] which affects spindle assembly involved in female meiosis I, in Oocytes, Cells, Cultured (PMID 33392205)
- [bisphenol B affects meiotic cell cycle process] which results in decreased polar body extrusion after meiotic divisions, in Oocytes, Cells, Cultured (PMID 33392205)
- bisphenol B affects spindle assembly involved in female meiosis I, in Oocytes, Cells, Cultured (PMID 33392205)
- bisphenol B affects testosterone biosynthetic process, in Body Regions (PMID 37164221)
- [bisphenol B affects testosterone biosynthetic process] which results in decreased abundance of Testosterone, in Body Regions (PMID 37164221)
- bisphenol B affects thyroid hormone metabolic process, in Serum (PMID 36881955)
- [bisphenol B affects thyroid hormone metabolic process] which results in decreased abundance of Triiodothyronine, in Serum (PMID 36881955)
- bisphenol B affects uterine gland development, in Endometrium (PMID 36881955)
